ppp4cb (ZFIN:ZDB-GENE-080219-32)
Organism: Danio rerio
Type: Gene Ontology causal activity model

Annotated activities:
- ppp4cb acts causally upstream of or within dorsal/ventral pattern formation [mutant phenotype: PMID 22595677]
- ppp4cb acts causally upstream of or within determination of ventral identity [mutant phenotype: PMID 22595677]
- ppp4cb acts causally upstream of or within positive regulation of BMP signaling pathway [mutant phenotype: PMID 22595677]